Organism: Homo sapiens
EC: 1.14.14.80
Location: Peripheral membrane protein; Peripheral membrane protein; Endoplasmic reticulum membrane; Microsome membrane
General function: Involved in monooxygenase activity
Specific function: Catalyzes the omega- and (omega-1)-hydroxylation of various fatty acids such as laurate and palmitate. Shows no activity towards arachidonic acid and prostaglandin A1. Lacks functional activity in the kidney and does not contribute to renal 20-hydroxyeicosatetraenoic acid (20-HETE) biosynthesis.
Domains: p450 (PF00067)

Reactions:
Octane + reduced rubredoxin + Oxygen = Octanol + oxidized rubredoxin + Water (experimental data)
Fatty acid + Oxygen + Reduced flavoprotein = Glycolic acid + Oxidized flavoprotein + Water (experimental data; R01348)
reaction R07041 (experimental data)
reaction R07050 (experimental data)
reaction R08390 (experimental data)

Associated metabolites:
Heme; Octanol; Octane; NADP; NADPH; NAD; Arachidonic acid; Oxygen; NADH; Water; 20-Hydroxyeicosatetraenoic acid; Glycolic acid; Hydrogen Ion; 11,12-Epoxyeicosatrienoic acid; all-trans-Retinoic acid; all-trans-18-Hydroxyretinoic acid

Pathways:
Arachidonic acid metabolism (map00590); fatty acid metabolism; PPAR signaling pathway (map03320); Retinol metabolism (map00830); Vascular smooth muscle contraction (map04270)

Gene Ontology:
Cellular component: endoplasmic reticulum membrane
Function: iron ion binding; monooxygenase activity; heme binding; transition metal ion binding; catalytic activity; binding; metal ion binding; cation binding; ion binding; oxidoreductase activity; electron carrier activity
Molecular function: iron ion binding; arachidonic acid omega-hydroxylase activity; alkane 1-monooxygenase activity; heme binding; electron carrier activity
Process: oxidation reduction; metabolic process

References:
PMID 15489334, PMID 16710414, PMID 15611369, PMID 10860550, PMID 16806293

Protein: Cytochrome P450 4A22 (gene CYP4A22, UniProt Q5TCH4, HMDBP07274, locus 1p33); also called CYPIVA22, Fatty acid omega-hydroxylase, Lauric acid omega-hydroxylase